Phytic Acid
Mus musculus, Comparative Toxicogenomics Database, MeSH D010833

Phytic Acid affects the methylation of promoter:
- Cdkn2a, Mlh1, Ptgs2 (PMID 21154115)

Interactions in context:
- Phytic Acid inhibits the reaction [Urethane results in increased expression of CCND1 mRNA] (PMID 22797328)
- Phytic Acid inhibits the reaction [Urethane results in increased expression of CCND1 protein] (PMID 22797328)
- Phytic Acid inhibits the reaction [Ethylnitrosourea results in decreased expression of CDKN2A] (PMID 21154115)
- Phytic Acid inhibits the reaction [Urethane results in increased expression of EHMT2 mRNA] (PMID 25168426)
- Phytic Acid inhibits the reaction [Urethane results in increased expression of EHMT2 protein] (PMID 25168426)
- Phytic Acid inhibits the reaction [Urethane results in increased expression of EZH2 mRNA] (PMID 25168426)
- Phytic Acid inhibits the reaction [Urethane results in increased expression of EZH2 protein] (PMID 25168426)
- [Resveratrol co-treated with Quercetin co-treated with Phytic Acid] results in increased expression of FOXO1 mRNA (PMID 18657603)
- Phytic Acid inhibits the reaction [Urethane results in increased expression of IL6 mRNA] (PMID 22797328)
- Phytic Acid inhibits the reaction [Urethane results in increased expression of IL6 protein] (PMID 22797328)
- Phytic Acid inhibits the reaction [Urethane results in decreased expression of MIR138-1 mRNA] (PMID 25168426)
- Phytic Acid inhibits the reaction [Ethylnitrosourea results in increased expression of MLH1] (PMID 21154115)
- Phytic Acid inhibits the reaction [Urethane results in decreased expression of NFKB1 mRNA] (PMID 22797328)
- Phytic Acid inhibits the reaction [Urethane results in decreased expression of NFKB1 protein] (PMID 22797328)
- Phytic Acid inhibits the reaction [Urethane results in increased expression of NFKB1 mRNA] (PMID 22797328)
- Phytic Acid inhibits the reaction [Urethane results in increased expression of NFKB1 protein] (PMID 22797328)
- [Resveratrol co-treated with Quercetin co-treated with Phytic Acid] results in increased expression of PDK4 mRNA (PMID 18657603)
- [Resveratrol co-treated with Quercetin co-treated with Phytic Acid] results in increased expression of PPARGC1A mRNA (PMID 18657603)
- Phytic Acid inhibits the reaction [Ethylnitrosourea results in increased expression of PTGS2] (PMID 21154115)
- Phytic Acid inhibits the reaction [Urethane results in increased expression of PTGS2 mRNA] (PMID 22797328)
- Phytic Acid inhibits the reaction [Urethane results in increased expression of PTGS2 protein] (PMID 22797328)
- Phytic Acid inhibits the reaction [Urethane results in increased expression of RELA mRNA] (PMID 22797328)
- Phytic Acid inhibits the reaction [Urethane results in increased expression of RELA protein] (PMID 22797328)
- Phytic Acid inhibits the reaction [Urethane results in increased expression of and results in increased phosphorylation of STAT3 protein] (PMID 22797328)
- Phytic Acid inhibits the reaction [Urethane results in increased expression of STAT3 mRNA] (PMID 22797328)
- Phytic Acid inhibits the reaction [Urethane results in increased expression of SUV39H1 mRNA] (PMID 25168426)
- Phytic Acid inhibits the reaction [Urethane results in increased expression of SUV39H1 protein] (PMID 25168426)
- [Resveratrol co-treated with Quercetin co-treated with Phytic Acid] results in increased expression of UCP3 mRNA (PMID 18657603)

Effects on cell and tissue processes:
- Phytic Acid inhibits the reaction [Urethane results in increased histone H3-K27 trimethylation], in Lung (PMID 25168426)
